Ortholog: sulfate transporter 4
KEGG ortholog K18059
Symbol: SULTR4

[Functional classification]
* KEGG Orthology (KO) > Brite Hierarchies > Protein families: signaling and cellular processes > Transporters
* Transporters > Other transporters > Electrochemical potential-driven transporters

[Genes in model organisms]
* Arabidopsis thaliana (thale cress): SULTR4;2, SULTR4;1
* Oryza sativa japonica (Japanese rice): 4346475

[Cross-references]
* TC: 2.A.53.1

[References]
* Pilsyk S and Paszewski A. Sulfate permeasesphylogenetic diversity of sulfate transport. Acta Biochim Pol 56:375-84 (2009)
* Pootakham W et al. Identification and regulation of plasma membrane sulfate transporters in Chlamydomonas. Plant Physiol 153:1653-68 (2010) doi:10.1104/pp.110.157875
